Relations of Homo sapiens riboflavin cyclic 4',5'-phosphate in HumanCyc, through Pathway Commons
These relations were computed from reaction records, so a cited paper may support only one of the underlying steps.

riboflavin cyclic 4',5'-phosphate is produced from FAD(3-).